# High-throughput cluster 322
Organism: Saccharomyces cerevisiae S288C
Source: YHTP2008, clusters from affinity purification and mass spectrometry

Subunits:
ENO1
PKC1